Cefotaxime
Rattus norvegicus, Comparative Toxicogenomics Database, MeSH D002439

Cefotaxime results in decreased activity of protein:
- Pgd (PMID 15558954)
